Petrosel-2-enoyl-ACPs (cpd27849) in ModelSEED biochemistry

formula C29H53N2O8PRS, charge -2; SMILES *[NH2+][C@@H](COP(=O)([O-])OCC(C)(C)[C@@H](O)C(=O)NCCC(=O)NCCSC(=O)/C=C/CC/C=C\CCCCCCCCCCC)C(*)=O

Synonyms: a (2E,6Z)-octadeca-2,6-dienoyl-[acp]; a (2E,6Z)-octadecadienoyl-[acp]; a petrosel-2-enoyl-[acp]

MetaCyc Petrosel-2-enoyl-ACPs

Formed in:
- 2 H+ + R-3-hydroxypetroselinoyl-ACPs <=> H2O + Petrosel-2-enoyl-ACPs (rxn25658, EC 4.2.1.-)
- NADP + Petroselinoyl-ACPs <=> NADPH + H+ + Petrosel-2-enoyl-ACPs (rxn25659, EC 1.3.1.-)